(4S)-beta-phellandrene synthase (geranyl-diphosphate-cyclizing)
Rhea reaction RHEA:25492

Enzyme classification: EC 4.2.3.52, (4S)-beta-phellandrene synthase (geranyl-diphosphate-cyclizing)
Equation: (2E)-geranyl diphosphate = (-)-beta-phellandrene + diphosphate
Left side:
- (2E)-geranyl diphosphate [geranyl diphosphate(3−)]: CHEBI:58057; formula C10H17O7P2, charge -3; SMILES CC(C)=CCC/C(C)=C/COP(=O)([O-])OP(=O)([O-])[O-]
Right side:
- (-)-beta-phellandrene [(−)-β-phellandrene]: CHEBI:129; formula C10H16, charge 0; SMILES C=C1C=C[C@@H](C(C)C)CC1
- diphosphate [diphosphate(3−)]: CHEBI:33019; formula HO7P2, charge -3; SMILES O=P([O-])([O-])OP(=O)([O-])O
Reaction SMILES (left to right): CC(C)=CCC/C(C)=C/COP(=O)([O-])OP(=O)([O-])[O-]>>[H][C@@]1(C(C)C)C=CC(=C)CC1.O=P([O-])([O-])OP(=O)([O-])O
Status: approved, chemically balanced.
Cross-references: MetaCyc RXN-5143
Specific form of: (2E)-geranyl diphosphate = beta-phellandrene + diphosphate (RHEA:25504)

Enzymes curated in Swiss-Prot (9 proteins, 4 organisms):
- Abies grandis (Grand fir) (Pinus grandis): ag8, Beta-phellandrene synthase, chloroplastic (Q9M7D1; experimental; PMID:10441373)
- Picea sitchensis (Sitka spruce) (Pinus sitchensis): TPS-Phel-2, (-)-beta-phellandrene synthase 2, chloroplastic (C0PTH8; experimental; PMID:21385377); TPS-Phel-4, (-)-beta-phellandrene synthase 4, chloroplastic (F2XFA1; experimental; PMID:21385377); TPS-Phel-1, (-)-beta-phellandrene synthase 1, chloroplastic (F2XFA4; experimental; PMID:21385377); TPS-Phel-3, (-)-beta-phellandrene synthase 3, chloroplastic (F2XFA5; experimental; PMID:21385377)
- Pinus banksiana (Jack pine) (Pinus divaricata): TPS-(-)A/Bpin1, (-)-alpha-pinene synthase 1, chloroplastic (R9QMW1; physiological direction left-to-right; experimental; PMID:23679205); TPS-(-)Bphell1, (-)-beta-phellandrene synthase 1, chloroplastic (R9QMW7; physiological direction left-to-right; experimental; PMID:23679205)
- Pinus contorta (Shore pine) (Lodgepole pine): TPS-(-)Bphell1, (-)-beta-phellandrene synthase 1, chloroplastic (R9QMR4; physiological direction left-to-right; experimental; PMID:23679205); TPS-(-)Bphell2, (-)-beta-phellandrene synthase 2, chloroplastic (R9QMW3; physiological direction left-to-right; experimental; PMID:23679205)

Literature: PMID:21385377, PMID:10441373, PMID:8307957, PMID:8460944
